# Abamectin (USAN/INN)
KEGG drug D02777
Also called: Endecto (TN)

[Efficacy]
* Antiparasitic

[Comment]
* Avermectin derivative
* Mixture consisting of 80 percent or more of Abamectin component B1a (CAS 65195-55-3) and 20 percent or less of Abamectin component B1b (CAS 65195-56-4).

[Cross-references]
* CAS: 71751-41-2 65195-55-3
* PubChem: 17396935
* NIKKAJI: J33.374C J402.710H
